# FCGRT
Organism: Homo sapiens
Identifier: P55899
Protein name: IgG receptor FcRn large subunit p51

Regulation collected from pathway and interaction resources:
1. CNTN1 (Contactin-1) acts on FCGRT [Cellinker; PMID 32589946]
2. ELF1 (ETS-related transcription factor Elf-1) represses transcription of FCGRT [ExTRI, NTNU.Curated; PMID 10395650, 11971001, 12217383, 18629488]
3. GATA1 (Erythroid transcription factor) induces transcription of FCGRT [ExTRI, NTNU.Curated; PMID 10395650, 11971001, 12217383, 15304324]
4. NFKB1 complex induces transcription of FCGRT [DoRothEA-A, ExTRI, HTRI; PMID 17709515, 8289810, 9619918]
5. NFKB1+NFKB2 complex induces transcription of FCGRT [DoRothEA-A, ExTRI, HTRI; PMID 17709515, 8289810, 9619918]
6. NFKB1+REL complex induces transcription of FCGRT [DoRothEA-A, ExTRI, HTRI; PMID 17709515, 8289810, 9619918]
7. NFKB1+RELA complex induces transcription of FCGRT [DoRothEA-A, ExTRI, HTRI; PMID 17709515, 8289810, 9619918]
8. NFKB1+RELB complex induces transcription of FCGRT [DoRothEA-A, ExTRI, HTRI; PMID 17709515, 8289810, 9619918]
9. NFKB2 complex induces transcription of FCGRT [DoRothEA-A, ExTRI, HTRI; PMID 17709515, 8289810, 9619918]
10. NFKB2+REL complex induces transcription of FCGRT [DoRothEA-A, ExTRI, HTRI; PMID 17709515, 8289810, 9619918]
11. NFKB2+RELA complex induces transcription of FCGRT [DoRothEA-A, ExTRI, HTRI; PMID 17709515, 8289810, 9619918]
12. NFKB2+RELB complex induces transcription of FCGRT [DoRothEA-A, ExTRI, HTRI; PMID 17709515, 8289810, 9619918]
13. REL complex induces transcription of FCGRT [DoRothEA-A, ExTRI, HTRI; PMID 17709515, 8289810, 9619918]
14. RELA complex induces transcription of FCGRT [DoRothEA-A, ExTRI, HTRI; PMID 17709515, 8289810, 9619918]
15. RELA+RELB complex induces transcription of FCGRT [DoRothEA-A, ExTRI, HTRI; PMID 17709515, 8289810, 9619918]
16. RELB complex induces transcription of FCGRT [DoRothEA-A, ExTRI, HTRI; PMID 17709515, 8289810, 9619918]
17. REL+RELA complex induces transcription of FCGRT [DoRothEA-A, ExTRI, HTRI; PMID 17709515, 8289810, 9619918]
18. REL+RELB complex induces transcription of FCGRT [DoRothEA-A, ExTRI, HTRI; PMID 17709515, 8289810, 9619918]
19. NFKB1 (Nuclear factor NF-kappa-B p105 subunit) induces transcription of FCGRT [DoRothEA-A, HTRI, HTRIdb, IntAct, DoRothEA confidence A; PMID 17709515, 8289810]
20. RELA (Transcription factor p65) induces transcription of FCGRT [DoRothEA-A, HTRI, HTRIdb, IntAct, DoRothEA confidence A; PMID 17709515]
21. STAT1 (Signal transducer and activator of transcription 1-alpha/beta) represses transcription of FCGRT [DoRothEA-A, ExTRI, HTRI, HTRIdb, TRRUST, DoRothEA confidence A; PMID 18566411]
22. Small molecules without a cited paper, each acts on FCGRT: 5328940 [CancerDrugsDB]
23. Binding partners, no direction known: ALB [DIP, HINT, HPRD, Lit-BM-17; PMID 18272495, 12566415, 24120761, 24469444, 32208682]; B2M [DIP, HINT, HPRD, IntAct, SPIKE; PMID 10933786, 12006623, 20592032, 24120761, 24469444, 28330995, 28878017, 29782488, 30130439, 31104841, 31897428, 32208682, 32887891, 33961781, 34497355, 36241613]; FCGRT [HINT, HPRD; PMID 20592032, 28330995, 29782488, 9493268]

Intercellular roles and location: adhesion, cell adhesion, cell surface, extracellular, intracellular, plasma membrane, plasma membrane transmembrane, receptor, transmembrane, transmembrane predicted